# The Mitochondrial Metalloendopeptidase OMA1 (OMA1) Family (TC 8.A.150)

Transporter Classification Database family. Class 8: Accessory Factors Involved in Transport; subclass 8.A: Auxiliary transport proteins. Superfamily: CAAX Superfamily.

The Mitochondrial Metalloendopeptidase OMA1 (OMA1) Family Oma1 is a metalloprotease of 524 aas and probably 4 TMSs in a 2 + 2 TMS arrangement in the center of the protein (Alavi 2020). It is part of the quality control system in the inner membrane of mitochondria (Head et al. 2009, Desmurs et al. 2015) where it is activated in response to various mitochondrial stresses, leading to the proteolytic cleavage of target proteins, such as OPA1, UQCC3 and DELE1 (Fessler et al. 2020, Guo et al. 2020). Following stress conditions that induce loss of the mitochondrial membrane potential, OMA1 mediates cleavage of OPA1 at the S1 position, leading to OPA1 inactivation and negative regulation of mitochondrial fusion (Jiang et al. 2014). It also acts as a regulator of apoptosis: upon BAK and BAX aggregation, it mediates cleavage of OPA1, leading to the remodeling of mitochondrial cristae and allowing the release of cytochrome c from mitochondrial cristae. It may cleave UQCC3 in response to mitochondrial depolarization (Desmurs et al. 2015). OMA1 acts as an activator of the integrated stress response (ISR): in response to mitochondrial stress, and it mediates cleavage of DELE1 to generate the processed form of DELE1 (S-DELE1), which translocates to the cytosol and activates EIF2AK1/HRI to trigger the ISR (Fessler et al. 2020, Guo et al. 2020). Its role in mitochondrial quality control is essential for regulating lipid metabolism as well as for maintaining body temperature and energy expenditure under cold-stress conditions. It binds cardiolipin, possibly regulating its own turnover.